PTGES2: pathway-derived functional interactions
Reactome functional interaction network. Organism: Homo sapiens.

- PTGES2 is acted on by [expression control] EGR1.
- PTGES2 is functionally linked, without direction, to [same complex, shared input] CEBPB, CREBBP, EP300.